Regulon: CGSSp9BS68_11330 regulon
Species: Streptococcus pneumoniae SP9-BS68
Database: Abasy Atlas

Targets (5):
- CGSSp9BS68_08612, DNA-binding response regulator CiaR
- dnaA, chromosomal replication initiation protein
- CGSSp9BS68_02628, putative manganese ABC transporter permease
- CGSSp9BS68_02623, ABC transporter, substrate binding lipoprotein
- CGSSp9BS68_02633, manganese ABC transporter, ATP-binding protein
